Pathway figure: Transcriptional regulatory modules linked to SPP1-related programs
Paper: Integrative Multi-Omics Analysis Identifies an SPP1-Associated Spatial Mesenchymal–Myeloid Program in Glioblastoma. Ying Wang, et al. Genes (Basel). 2026 Jun;17(6). PMC13298322, F2
Text mining of the figure suggests these Homo sapiens genes: CEBPD, RELA, HMGB2, DEPDC1, SPIC, HOPX, HOXB13, EPAS1, CENPA, HES5, ASCL3, ZIC1, ZFP92, PRDM1, DZIP1, NKX6-2, ZBTB26, NR4A3, ZBTB7B, STAT3, RUNX2, CTCFL, DBX2

Caption: Transcriptional regulatory modules linked to SPP1-related programs. (A,C) Transcriptional regulatory networks inferred from single-cell data, showing co-regulated transcription factors (TFs) and their associated modules. RELA, CEBPD, RUNX2, and STAT3 are transcription factors previously implicated in SPP1-associated inflammatory programs. Module 8 (M8) is co-regulated by RELA and CEBPD (A), whereas Module 9 (M9) is co-regulated by RUNX2 and STAT3 (C). Red arrows indicate inferred regulatory relationships between TFs and module genes. (B,D) GO enrichment networks for M8 and M9. M8 is enriched for extracellular matrix remodeling, VEGF signaling, canonical Wnt signaling, complement activation, and vascular development (B). M9 is enriched for immune-related pathways, including T cell-mediated cytotoxicity, leukocyte chemotaxis, interleukin production, and acute inflammatory response (D)
